Nrp2
Organism: Mus musculus
Protein name: Neuropilin-2

Ligands in cell-cell communication lists:
- Vegfc (Vascular endothelial growth factor C): listed by Baccin 2020, Cain 2020, CellTalkDB, ConnectomeDB2025, LIANA mouse consensus, NicheNet v1, OmniPath ligrecextra, Skelly 2018, Yuzwa 2016; inferred from the human pair; stimulation; GrowthFactor; secreted ligand; curators' verdict: correct; PMID 22948112, 12613545, 16816121, 25752543, 16621967, 8612600
- Vegfa (Vascular endothelial growth factor A, long form): listed by Baccin 2020, Cain 2020, CellTalkDB, ConnectomeDB2025, LIANA mouse consensus, NicheNet v1, Skelly 2018, Yuzwa 2016; inferred from the human pair; Cytokine; secreted ligand; curators' verdict: correct; PMID 22948112, 22318724, 29095088, 10748121, 16621967
- Pgf (Placenta growth factor): listed by Baccin 2020, CellTalkDB, ConnectomeDB2025, LIANA mouse consensus, NicheNet v1, OmniPath ligrecextra, Skelly 2018; inferred from the human pair; predicted; GrowthFactor; secreted ligand; curators' verdict: incorrect; PMID 12613545, 10748121, 16189514
- Sema3a (Semaphorin-3A): listed by Baccin 2020, Cain 2020, CellTalkDB, ConnectomeDB2025, LIANA mouse consensus, OmniPath ligrecextra, Skelly 2018; secreted ligand; curators' verdict: not expressed; PMID 22948112, 18283547, 21059704, 26633812
- Sema3c (Semaphorin-3C): listed by Baccin 2020, Cain 2020, CellTalkDB, ConnectomeDB2025, NicheNet v1, OmniPath ligrecextra, Skelly 2018; inferred from the human pair; stimulation; secreted ligand; curators' verdict: correct; PMID 22948112, 30679185, 10196546, 9331348, 29067024, 16816121
- Sema3f (Semaphorin-3F): listed by Baccin 2020, Cain 2020, CellTalkDB, ConnectomeDB2025, NicheNet v1, OmniPath ligrecextra, Skelly 2018; stimulation; secreted ligand; curators' verdict: correct; PMID 22948112, 25734514, 18283547, 15721238, 26156437, 9331348, 9856463, 20387901, 9883722, 29067024, 16816121, 25068647
- Sema3b (Semaphorin-3B): listed by Baccin 2020, Cain 2020, CellTalkDB, ConnectomeDB2025, NicheNet v1, Skelly 2018; inferred from the human pair; predicted; secreted ligand; curators' verdict: correct; PMID 22948112, 10196546
- Sema3g (Semaphorin-3G): listed by Baccin 2020, Cain 2020, CellTalkDB, ConnectomeDB2025, OmniPath ligrecextra, Skelly 2018; secreted ligand; curators' verdict: correct; PMID 22948112, 30685224, 16098142, 27880905, 19887479, 27439112
- Sema4f (Semaphorin-4F): listed by Baccin 2020, Cain 2020, LIANA mouse consensus, OmniPath ligrecextra, Skelly 2018; membrane ligand; curators' verdict: not expressed; PMID 9856463
- Vegfd (Vascular endothelial growth factor D): listed by CellTalkDB, ConnectomeDB2025, NicheNet v1, OmniPath ligrecextra, Yuzwa 2016; inferred from the human pair; predicted; stimulation; PMID 22948112, 16816121, 9435229
- Hgf (Hepatocyte growth factor): listed by CellTalkDB, ConnectomeDB2025; inferred from the human pair; PMID 22948112, 18065694
- Ptgfr (Prostaglandin F2-alpha receptor): listed by Cain 2020, Yuzwa 2016
- Angptl4 (Angiopoietin-related protein 4): listed by ConnectomeDB2025; inferred from the human pair; PMID 31545295
- Nrg2 (Pro-neuregulin-2, membrane-bound isoform): listed by LIANA mouse consensus
- Rarres1: listed by LIANA mouse consensus
- Sema3d (Semaphorin-3D): listed by ConnectomeDB2025; inferred from the human pair; PMID 15456815
- Sema3e (Semaphorin-3E): listed by LIANA mouse consensus